Reaction: (2E)-2-hydroxypenta-2,4-dienoate (MNXM1107795) + 2 H(+) (MNXM1) + benzoate (MNXM217) = 2-Hydroxy-6-oxo-6-phenylhexa-2,4-dienoate (MNXM1371070) + H2O (WATER)
Mass and charge balanced.
Compounds:
- (2E)-2-hydroxypenta-2,4-dienoate (MNXM1107795; chebi:60886), C5H5O3, charge -1, SMILES C=C/C=C(/O)C(=O)[O-]
- H(+) (MNXM1; mnx:PROTON), H, charge 1, SMILES [H+]
- benzoate (MNXM217; chebi:16150), C7H5O2, charge -1, SMILES O=C([O-])C1=CC=CC=C1
- 2-Hydroxy-6-oxo-6-phenylhexa-2,4-dienoate (MNXM1371070; keggC:C01273), C12H10O4, charge 0, SMILES O=C(/C=C\C=C(/O)C(=O)O)C1=CC=CC=C1
- H2O (WATER; mnx:WATER), H2O, charge 0, SMILES [H]O[H]

The same reaction in each source database:
- KEGG: 2-Hydroxy-6-oxo-6-phenylhexa-2,4-dienoate + H2O <=> Benzoate + 2-Hydroxy-2,4-pentadienoate

Names: 2,6-dioxo-6-phenylhexa-3-enoate benzoylhydrolase; 2,6-dioxo-6-phenylhexa-3-enoate hydrolase
EC numbers: 3.7.1.8 (2,6-dioxo-6-phenylhexa-3-enoate hydrolase)
Source identifiers: KEGG R02606
MetaNetX MNXR151141
